Using Network Pharmacology and Molecular Docking to Explore the Mechanism of Shan Ci Gu (Cremastra appendiculata) Against Non-Small Cell Lung Cancer
Using Network Pharmacology and Molecular Docking to Explore the Mechanism of Shan Ci Gu (Cremastra appendiculata) Against Non-Small Cell Lung Cancer. Yan Wang, et al. Front Chem. 2021;9:682862. PMC8220148, F5

Component-target-signal pathway. The orange boxes indicate the active ingredients. The blue boxes indicate the gene names. The green boxes indicate the signal pathways.

Text mining of the figure suggests these Homo sapiens genes: PTPN1, MAP2K1, MCL1, HMGCR, JAK3, MTOR, CHRM2, SREBF2, CTSL, TNKS, RORC, FGFR1, TGFBR1, ACVR1, TYMS, PGR, DAO, THAS, TNKS2, PIK3CA, CDC25A, KDR, MMP9, CXCR1, HTR3A, KIT, SRC, ACHE, RET, PREP, PTGER2, VDR, CA4, PTK6, MMP2, CA7, CA12, MAOB, NOS2, NR1H3, PRKCA, MAPK14, MKNK1, BTK, ADORA2A, CXCR2, CAT, PPARD, ALK, JAK2, BCHE, ESR2, AR, RORA, PTGES, AURKC, POLB, TGFB1, ESR1, CDK1, EGFR, NR3C1, CA14, KIF11, ABL1, SHE, AURKA, MIF, FLT3, MMP13, NR1H2, FTO, NOX4
